Glycan: (Gal)2 (Glc)1 (GlcNAc)2 (Kdo)1 (Lgro-manHep)2 (P)1
KEGG glycan G02822

Properties:
- Mass: 1595.3
- Composition: (Gal)2 (Glc)1 (GlcNAc)2 (Kdo)1 (Lgro-manHep)2 (P)1

Cross-references:
- CCSD
- GlyTouCan: G28975QS
- JCGGDB: JCGG-STR009766
